Type: protein
Organism: Homo sapiens

Targets:
1. [this protein] up-regulates the activity of C3AR1 by binding; regulator modified by cleavage:Arg671;Arg748. PMID 8765043
2. [this protein] is a component of [this protein] convertase complex (C3bBb) (complex); regulator modified by cleavage:Arg748. PMID 26489954
3. [this protein] is a component of C5 convertase complex (complex); regulator modified by cleavage:Arg748. PMID 31331124
4. [this protein] is a component of C5 convertase complex (C3bBbC3b) (complex); regulator modified by cleavage:Arg748. PMID 26489954
5. [this protein] up-regulates the activity of [this protein] by cleavage at Arg671, Arg748. PMID 26806831

Regulator: C3
Identifier: P01024
Protein name: Complement C3